N(7)-methylguanine-tRNA biosynthesis in Eremothecium gossypii (strain ATCC 10895 / CBS 109.51 / FGSC 9923 / NRRL Y-1056) (Yeast) (Ashbya gossypii)

Class: tRNA modification

Member: tRNA (guanine-N(7)-)-methyltransferase, gene TRM8 (AGR192C), UniProt Q74ZK8, EC 2.1.1.33
  guanosine(46) in tRNA + S-adenosyl-L-methionine = N(7)-methylguanosine(46) in tRNA + S-adenosyl-L-homocysteine [RHEA:42708]
  Location: Nucleus
  Evidence for the pathway: by sequence model
Member: tRNA (guanine-N(7)-)-methyltransferase non-catalytic subunit TRM82, gene TRM82 (AGL159W), UniProt Q750U8
  Location: Nucleus
  Function: Required for the formation of N(7)-methylguanine at position 46 (m7G46) in tRNA. In the complex, it is required to stabilize and induce conformational changes of the catalytic subunit.
  Evidence for the pathway: by sequence model
